A KEGG ortholog group

[Functional classification]
KEGG Orthology (KO) > Brite Hierarchies > Protein families: genetic information processing > Ubiquitin system
Enzymes > 2. Transferases > 2.3  Acyltransferases > 2.3.2  Aminoacyltransferases > 2.3.2.27  RING-type E3 ubiquitin transferase
Ubiquitin system > Ubiquitin ligases (E3) > Single Ring-finger type E3 > Other single Ring-finger type E3

The ortholog described above: E3 ubiquitin-protein ligase CCNP1IP1
KEGG ortholog K10639
Symbol: CCNB1IP1, HEI10
EC: 2.3.2.27

[Genes in model organisms]
Homo sapiens (human): CCNB1IP1
Mus musculus (house mouse): Ccnb1ip1
Arabidopsis thaliana (thale cress): HEI10
Rattus norvegicus (rat): Ccnb1ip1
Danio rerio (zebrafish): ccnb1ip1
Oryza sativa japonica (Japanese rice): HEI10

[References]
Strong ER and Schimenti JC. Evidence Implicating CCNB1IP1, a RING Domain-Containing Protein Required for Meiotic Crossing Over in Mice, as an E3 SUMO Ligase. Genes (Basel) 1:440-451 (2010) doi:10.3390/genes1030440
Ward JO et al. Mutation in mouse hei10, an e3 ubiquitin ligase, disrupts meiotic crossing over. PLoS Genet 3:e139 (2007) doi:10.1371/journal.pgen.0030139
